Reaction: D-mannose (MNXM1364107) + Mannotriose (beta-1,4) (MNXM147143) = beta-D-Man-(1->4)-beta-D-Man-(1->4)-beta-D-Man-(1->4)-D-Man (MNXM61143) + H2O (WATER)
Not balanced or not checked.

The same reaction in each source database:
- BiGG: D-Mannose + Mannotriose (beta-1,4) = H2O H2O + Mannotetraose

Names: Mannase

Source identifiers: BiGG MANA3
MetaNetX MNXR101388
